Organism: Homo sapiens
Source: Surfaceome, subclasses

Members (3):
SLC46A1, SLC46A2, SLC46A3

Category: MFS;SLC;SLC46